Organism: Homo sapiens
EC: 6.2.1.4, 6.2.1.-
Location: Mitochondrion
General function: Involved in catalytic activity
Specific function: Catalyzes the GTP-dependent ligation of succinate and CoA to form succinyl-CoA (By similarity).
Domains: ATP-grasp_2 (PF08442), Ligase_CoA (PF00549)

## Reactions
reaction R00432 (experimental data)
reaction R00727 (experimental data)

## Associated metabolites
Succinic acid (PMID 17139284, 17016423); Succinyl-CoA; Guanosine triphosphate; Inosine triphosphate; Guanosine diphosphate; Coenzyme A; Phosphate; Itaconic acid; IDP; Itaconyl-CoA

## Pathways
2-ketoglutarate dehydrogenase complex deficiency (SMP00549); Citrate cycle (TCA cycle) (map00020); Citric Acid Cycle (SMP00057); Congenital lactic acidosis (SMP00546); Fumarase deficiency (SMP00547); Glutaminolysis and Cancer (SMP02298); Mitochondrial complex II deficiency (SMP00548); Propanoate metabolism (map00640); Pyruvate dehydrogenase deficiency (E2) (SMP00551); Pyruvate dehydrogenase deficiency (E3) (SMP00550); The oncogenic action of 2-hydroxyglutarate (SMP02291); The oncogenic action of D-2-hydroxyglutarate in  Hydroxygluaricaciduria (SMP02359); The Oncogenic Action of Fumarate (SMP02295); The oncogenic action of L-2-hydroxyglutarate in  Hydroxygluaricaciduria (SMP02358); The Oncogenic Action of Succinate (SMP02292); tricarboxylic acid cycle; Warburg Effect (SMP00654)

## Gene Ontology
Biological process: small molecule metabolic process; tricarboxylic acid cycle; succinyl-CoA metabolic process
Cellular component: mitochondrial matrix
Function: atp binding; adenyl ribonucleotide binding; adenyl nucleotide binding; purine nucleoside binding; nucleoside binding; catalytic activity; binding
Molecular function: succinate-CoA ligase (GDP-forming) activity; GTP binding; ATP binding
Process: metabolic process

## References
PMID 15489334, PMID 19608861, PMID 9765291

Protein: Succinyl-CoA ligase [GDP-forming] subunit beta, mitochondrial (gene SUCLG2, UniProt Q96I99, HMDBP00891, locus 3p14.1); also called GTP-specific succinyl-CoA synthetase subunit beta, SCS-betaG, Succinyl-CoA synthetase beta-G chain